MST activation center is the Hippo path
The Hippo Tumor Suppressor Pathway (YAP/TAZ/TEAD/MST/LATS) and EGFR-RAS-RAF-MEK in cancer metastasis. Mohammad Reza Zinatizadeh, et al. Genes Dis. 2021 Jan;8(1):48-60. PMC7859453, Figure 2

The MST activation center is the Hippo path. This pathway is stimulated through signals from the NF2/Expanded/KIBRA complex to SA or through the interaction of RAS with RASSF. Activation of MST results in activation of LATS kinase and phosphorylation of YAP, which prevents association with oncogenic TEAD growth-promoting transcription factors. In addition to increasing cytoplasmic levels, YAP phosphorylation decreases the transcription factor association under tumor suppression and differentiation conditions. Increased MST activity inhibits MEK activation and also, LATS inhibits RAF activity through S259 phosphorylation and silencing of RAF.

Candidate Homo sapiens genes, from OCR of the figure and alias matching: AREG, EREG, EGF, NF2
